acetoacetyl-CoA reductase
KEGG ortholog K00023
Symbol: phbB
EC: 1.1.1.36

Reactions catalysed:
* (3R)-3-Hydroxyacyl-CoA + NADP+ <=> 3-Oxoacyl-CoA + NADPH + H+ (R01779)
* (R)-3-Hydroxybutanoyl-CoA + NADP+ <=> Acetoacetyl-CoA + NADPH + H+ (R01977)

Pathways:
* Glyoxylate and dicarboxylate metabolism (map00630)
* Butanoate metabolism (map00650)
* Metabolic pathways (map01100)
* Microbial metabolism in diverse environments (map01120)
* Carbon metabolism (map01200)

Modules:
* Ethylmalonyl pathway (M00373)

Functional classification:
* Enzymes > 1. Oxidoreductases > 1.1  Acting on the CH-OH group of donors > 1.1.1  With NAD+ or NADP+ as acceptor > 1.1.1.36  acetoacetyl-CoA reductase

Genes in model organisms:
* Synechocystis sp. PCC 6803: fabG

Cross-references:
* COG: COG1028
* GO: 0018454

References:
* Matsumoto K et al. Directed evolution and structural analysis of NADPH-dependent Acetoacetyl Coenzyme A (Acetoacetyl-CoA) reductase from Ralstonia eutropha reveals two mutations responsible for enhanced kinetics. Appl Environ Microbiol 79:6134-9 (2013) doi:10.1128/AEM.01768-13
